Pathway figure: A workflow diagram of the FPPP method
Paper: Prioritising risk pathways of complex human diseases based on functional profiling. Yan Li, et al. Eur J Hum Genet. 2013 Jun;21(6):666-672. PMC3658188, F1

Caption: A workflow diagram of the FPPP method. In the first step, the disease gene set and biological pathway 1 were translated into an FPD and an FPP1 using the functional profiling translation. Then, to quantify the association between an FPD and an FPP1, the semantic similarity measurement was conducted to calculate their concordance score. Finally, for each disease, the concordance scores of 186 biological pathways were calculated and prioritised to infer risk pathways. A workflow diagram of an example of how the concordance score between DCM genes and DCM pathway is calculated is shown in .
